Pathway figure: Activation of the adaptive immune system via various receptors, different interleukins and its receptors, and the Janus kinases (JAK) STAT pathway
Paper: Challenges and Future Trends in Atopic Dermatitis. Julius Garcia Gatmaitan, et al. Int J Mol Sci. 2023 Jul;24(14). PMC10380015, F3
Text mining of the figure suggests these Homo sapiens genes: TSLP, IL13RA1, IL31RA, JAK1, JAK2, TYK2, JAK3, SYK, BTK, STAT6, STAT3, STAT1, STAT4, AHR, TRPA1, IL13RA2, LCS1

Caption: (a) Activation of the adaptive immune system via various receptors, different interleukins and its receptors, and the Janus kinases (JAK) STAT pathway. JAK1, Janus kinase 1; JAK2, Janus kinase 2; JAK3, Janus kinase 3; TYK2, Tyrosine kinase 2; STAT1, Signal transducer and activator of transcription 1; STAT3, Signal transducer and activator of transcription 3; STAT4, Signal transducer and activator of transcription 4; STAT5, Signal transducer and activator of transcription 5; STAT6, Signal transducer and activator of transcription 6; SYK, Spleen tyrosine kinase; BTK, Bruton’s tyrosine kinase; AHR, Aryl-hydrocarbon receptor; TRPA1, Transient receptor cation ankyrin 1; CB1R, Cannabinoid type 1 receptor; CB2R, Cannabinoid type 2 receptor; LXR, Liver X receptor; STAT, Signal transducer and activator of transcription; PDE4, Phosphodiesterase-4; PAR2, Protease-activated receptor 2; H4R, Histamine 4 receptor; S1PR, Sphingosine-1-phosphate receptor. This figure was created with Biorender at www.biorender.com. (b) Mechanism of action of different drugs acting on the adaptive immune system via various receptors, different interleukins and its receptors, and the Janus kinases (JAK) STAT pathway. Dupilumab is a fully humanized monoclonal antibody targeting IL4Rα receptor. CBP201 is a human IgG4 monoclonal antibody that binds to IL-4Rα receptor. AK120 is an antibody against IL4Rα receptor. Tralokinumab and cendakimab, a fully humanized IgG4λ, bind to IL-13 at an epitope that overlaps with the binding site of receptors IL13Rαl subunit and IL13Rα2 subunit. Tezepelumab is an anti-TSLP antibody. Lebrikizumab, a humanized monoclonal IgG4 antibody that selectively blocks IL13 and prevents heterodimerization of type II IL4R receptor composed of IL4Rα and IL13Rαl subunit. Eblasakimab is a fully humanized monoclonal antibody that targets the IL-13Rα1 subunit, therefore inhibiting the signals by IL4 and IL-13. Mepolizumab, a humanized immunoglobulin G monoclonal antibody, binds to interleukin-5, inhibiting its activity. Benralizumab directly binds to the IL-5Rα chain to inhibit the signaling pathway. Nemolizumab, a humanized monoclonal antibody that antagonizes IL-31RA receptor. Vixarelimab, a first-in-class fully human monoclonal antibody that targets oncostatin M receptor. Fezakinumab is an anti-IL-22 monoclonal antibody. Ruxolitinib, baricitinib, and ivarmacitinib inhibit JAK1 and JAK2. Tofacitinib is an inhibitor of JAK1, JAK2, and JAK3. Delgocitinib and jaktinib are pan-jak inhibitors inhibiting JAK1, JAK2, JAK3, and TYK2. Brepocitinib is a selective JAK-1 and TYK-2 inhibitor. Ifidacitinib selectively targets JAK1 and JAK3. Upadacitinib, abrocotinib, and ivarmacitinib are JAK inhibitors with a higher potency for JAK-1. Gusacitinib is a dual JAK-SYK inhibitor. PRN473 is a covalent BTK inhibitor. Branebrutinib is a highly selective BTK inhibitor that covalently binds to the cysteine residue of BTK. Tapinarof is an AHR agonist. HC-030031 and GRC17536 are both TRPA1 antagonists. S-777469 is a CB2R agonist. VTP-38543 and ALX-101 are LXR-β agonists. Crisaborole, PF-07038124, Hemay-808, difamilast, and roflumilast are PDE4 inhibitors in topical forms, while apremilast and orismilast are PDE4 inhibitors in oral form. Methylbenzyl methylbenzimidazole piperidinyl methanone (MMP) is a selective PAR-2 inhibitor in topical form. JNJ 39758979, adriforant, and LEO 152020 are H4R antagonists. KRO-105714 is a dual antagonist of sphingosylphosphorylcholine and sphingosine-1-phosphate receptor 1 in topical form. JTE-013 is an S1PR2 antagonist in topical form. Etrasimod, LC51-0255, and udifitimod are oral S1PR modulators. SCD-044 is an S1PR1 agonist. JAK1, Janus kinase 1; JAK2, Janus kinase 2; JAK3, Janus kinase 3; TYK2, Tyrosine kinase 2; STAT1, Signal transducer and activator of transcription 1; STAT3, Signal transducer and activator of transcription 3; STAT4, Signal transducer and activator of transcription 4; STAT5, Signal transducer and activator of transcription 5; STAT6, Signal transducer and activator of transcription 6; SYK, Spleen tyrosine kinase; BTK, Bruton’s tyrosine kinase; AHR, Aryl-hydrocarbon receptor; TRPA1, Transient receptor cation ankyrin 1; CB1R, Cannabinoid type 1 receptor; CB2R, Cannabinoid type 2 receptor; LXR, Liver X receptor; STAT, Signal transducer and activator of transcription; PDE4, Phosphodiesterase-4; PAR2, Protease-activated receptor 2; H4R, Histamine 4 receptor; S1PR, Sphingosine-1-phosphate receptor. This figure was created with Biorender at www.biorender.com
